abcb11b (ZFIN:ZDB-GENE-050517-14)
Organism: Danio rerio
Type: Gene Ontology causal activity model

Annotated activities:
- abcb11b acts causally upstream of or within bile acid secretion [PMID 29091294]